An enzyme

Reaction
- butachlor + 2 reduced ferredoxin [iron-sulfur] cluster + O2 = 2-chloro-N-(2,6-diethylphenyl)acetamide + butyl formate + 2 oxidized ferredoxin [iron-sulfur] cluster + H2O

Reactions in KEGG
- Butachlor + 2 Reduced ferredoxin + Oxygen <=> 2-Chloro-N-(2,6-diethylphenyl)acetamide + Butyl formate + 2 Oxidized ferredoxin + H2O (R11812)

Substrates
- butachlor; reduced ferredoxin [iron-sulfur] cluster; O2

Products
- 2-chloro-N-(2,6-diethylphenyl)acetamide; butyl formate; oxidized ferredoxin [iron-sulfur] cluster; H2O

Name of this enzyme: chloroacetanilide N-alkylformylase
EC 1.14.15.23
Class: Oxidoreductases > Acting on paired donors, with incorporation or reduction of molecular oxygen > With reduced iron-sulfur protein as one donor, and incorporation of one atom of oxygen into the other donor
Systematic name: butachlor,ferredoxin:oxygen oxidoreductase (butyl formate-releasing)
Also called: cndA (gene name)

Comment
- The enzyme, characterized from the bacterium Sphingomonas sp. DC-6, initiates the degradation of several chloroacetanilide herbicides, including alachlor, acetochlor, and butachlor. The enzyme is a Rieske non-heme iron oxygenase, and requires a ferredoxin and EC 1.18.1.3, ferredoxin---NAD+ reductase, for activity.

Orthologs
- chloroacetanilide N-alkylformylase (cndA, K22325)

History
- EC 1.14.15.23 created 2017

References
- Chen Q et al. Novel three-component Rieske non-heme iron oxygenase system catalyzing the N-dealkylation of chloroacetanilide herbicides in sphingomonads DC-6 and DC-2. Appl Environ Microbiol 80:5078-85 (2014) PMID:24928877
